SPIKE map: MAPK signaling (part 2 of 3)

Organism: Homo sapiens

When extracellular growth factors, ligands or cytokines bind to cell-surface receptors, conformational changes occur in these receptors altering the intracellular signaling potential of these proteins. Some of these changes may lead to the activation of Ras. Ras is a master regulator of intracellular signaling cascades and it promotes the activation of MAPK (mitogen-activated protein kinase) cascades. MAPK cascades are triple kinase pathways that include a MKKK (MAPK kinase kinase), a MKK (MAPK kinase) and a terminal MAPK A well characterized MKKK is Raf-1, that binds directly to activated GTP-bound Ras. Raf-1 binding to Ras results in post-translational modifications of Raf-1, ultimately leading to full kinase activation. Once fully activated, Raf-1 phosphorylates and activates MKK1 or MKK2 that posphorylates ERK (ERK = extracellular signal regulated kinase). The other two major MAPK cascades (besides the Raf–MKK–ERK mentioned above), are those of the Rac-MEKK-JNK (JNK = c-Jun N-terminal kinase) and Rac-MEKK-p38 MAPK Additional Important stimuli that can activate JNK and p38 MAPK cascades are cell ‘stress’ due to the accumulation of ROS (reactive oxygen species), hyperosmolarity, genotoxicity or dysfunction of the endoplasmic reticulum. Binding of apoptosis-triggering ligands like FASLG and TNF might also activated the MAPK cascade through different MKKKs. Fully activated ERK, JNK and p38 MAPK has a variety of substrates at the plasma membrane, in the cytosol and in the nucleus that regulate important aspects of cell physiology.

100. Regulation_of_PAK2_on_MAP2K1_using_Phosphorylation (phosphorylation): NonActive_MAP2K1 => Active_MAP2K1
   catalyst: Active_PAK2
101. Regulation_of_PAK6_on_MAP2K1_using_Phosphorylation (phosphorylation): NonActive_MAP2K1 => Active_MAP2K1
   catalyst: Active_PAK6
102. Regulation_of_PAK3_on_MAP2K1_using_Phosphorylation (phosphorylation): NonActive_MAP2K1 => Active_MAP2K1
   catalyst: Active_PAK3
103. Regulation_of_NTRK2_on_GRB2_using_Phosphorylation (phosphorylation): NonActive_GRB2 => Active_GRB2
   catalyst: Active_NTRK2
104. Regulation_of_NTRK1_on_GRB2_using_Phosphorylation (phosphorylation): NonActive_GRB2 => Active_GRB2
   catalyst: Active_NTRK1
105. Regulation_of_NTRK3_on_GRB2_using_Phosphorylation (phosphorylation): NonActive_GRB2 => Active_GRB2
   catalyst: Active_NTRK3
106. Regulation_of_FGFR1_on_GRB2_using_Physical Interaction (conformational transition): NonActive_GRB2 => Active_GRB2
   catalyst: Active_FGFR1
107. Regulation_of_FGFR4_on_GRB2_using_Physical Interaction (conformational transition): NonActive_GRB2 => Active_GRB2
   catalyst: Active_FGFR4
108. Regulation_of_FGFR2_on_GRB2_using_Physical Interaction (conformational transition): NonActive_GRB2 => Active_GRB2
   catalyst: Active_FGFR2
109. Regulation_of_FGFR3_on_GRB2_using_Physical Interaction (conformational transition): NonActive_GRB2 => Active_GRB2
   catalyst: Active_FGFR3
110. Regulation_of_GTP-Ras_on_ARAF_using_Phosphorylation (phosphorylation): NonActive_ARAF => Active_ARAF
   catalyst: Active_GTP_Ras
111. Regulation_of_GTP-Ras_on_BRAF_using_Phosphorylation (phosphorylation): NonActive_BRAF => Active_BRAF
   catalyst: Active_GTP_Ras
112. Regulation_of_GTP-Ras_on_RAF1_using_Phosphorylation (phosphorylation): NonActive_RAF1 => Active_RAF1
   catalyst: Active_GTP_Ras
113. Regulation_of_PDPK1_on_AKT1_using_Phosphorylation (phosphorylation): NonActive_AKT1 => Active_AKT1
   catalyst: Active_PDPK1
114. Regulation_of_PDPK1_on_AKT2_using_Phosphorylation (phosphorylation): NonActive_AKT2 => Active_AKT2
   catalyst: Active_PDPK1
115. Regulation_of_PDPK1_on_AKT3_using_Phosphorylation (phosphorylation): NonActive_AKT3 => Active_AKT3
   catalyst: Active_PDPK1
116. Regulation_of_MAPK8_on_MADD_using_Phosphorylation (phosphorylation): NonActive_MADD => Active_MADD
   catalyst: Active_MAPK8
117. Regulation_of_MAPK9_on_MADD_using_Phosphorylation (phosphorylation): NonActive_MADD => Active_MADD
   catalyst: Active_MAPK9
118. Regulation_of_MAPK10_on_MADD_using_Phosphorylation (phosphorylation): NonActive_MADD => Active_MADD
   catalyst: Active_MAPK10
119. Regulation_of_MAPK8_on_ATF2_using_Phosphorylation (phosphorylation): NonActive_ATF2 => Active_ATF2
   catalyst: Active_MAPK8
120. Regulation_of_MAPK9_on_ATF2_using_Phosphorylation (phosphorylation): NonActive_ATF2 => Active_ATF2
   catalyst: Active_MAPK9
121. Regulation_of_MAPK10_on_ATF2_using_Phosphorylation (phosphorylation): NonActive_ATF2 => Active_ATF2
   catalyst: Active_MAPK10
122. Regulation_of_MAPK1_on_TARBP2_using_Phosphorylation (phosphorylation): NonActive_TARBP2 => Active_TARBP2
   catalyst: Active_MAPK1
123. Regulation_of_MAPK3_on_TARBP2_using_Phosphorylation (phosphorylation): NonActive_TARBP2 => Active_TARBP2
   catalyst: Active_MAPK3
124. Regulation_of_MAPK4_on_TARBP2_using_Phosphorylation (phosphorylation): NonActive_TARBP2 => Active_TARBP2
   catalyst: Active_MAPK4
125. Regulation_of_MAPK6_on_TARBP2_using_Phosphorylation (phosphorylation): NonActive_TARBP2 => Active_TARBP2
   catalyst: Active_MAPK6
126. Regulation_of_MAPK7_on_TARBP2_using_Phosphorylation (phosphorylation): NonActive_TARBP2 => Active_TARBP2
   catalyst: Active_MAPK7
127. Regulation_of_MAP3K2_on_MAP2K4_using_Phosphorylation (phosphorylation): NonActive_MAP2K4 => Active_MAP2K4
   catalyst: Active_MAP3K2
128. Regulation_of_MAPK8_on_ELK1_using_Phosphorylation (phosphorylation): NonActive_ELK1 => Active_ELK1
   catalyst: Active_MAPK8
129. Regulation_of_MAPK9_on_ELK1_using_Phosphorylation (phosphorylation): NonActive_ELK1 => Active_ELK1
   catalyst: Active_MAPK9
130. Regulation_of_MAPK10_on_ELK1_using_Phosphorylation (phosphorylation): NonActive_ELK1 => Active_ELK1
   catalyst: Active_MAPK10
131. Regulation_of_MAP3K7_on_MAP2K3_using_Phosphorylation (phosphorylation): NonActive_MAP2K3 => Active_MAP2K3
   catalyst: Active_MAP3K7
132. Regulation_of_MAP3K7_on_MAP2K6_using_Phosphorylation (phosphorylation): NonActive_MAP2K6 => Active_MAP2K6
   catalyst: Active_MAP3K7
133. Regulation_of_MAPK8_on_TP53_using_Phosphorylation (phosphorylation): NonActive_TP53 => Active_TP53
   catalyst: Active_MAPK8
134. Regulation_of_MAPK9_on_TP53_using_Phosphorylation (phosphorylation): NonActive_TP53 => Active_TP53
   catalyst: Active_MAPK9
135. Regulation_of_MAPK10_on_TP53_using_Phosphorylation (phosphorylation): NonActive_TP53 => Active_TP53
   catalyst: Active_MAPK10
136. Regulation_of_MAPK8_on_JUN_using_Phosphorylation (phosphorylation): NonActive_JUN => Active_JUN
   catalyst: Active_MAPK8
137. Regulation_of_MAPK9_on_JUN_using_Phosphorylation (phosphorylation): NonActive_JUN => Active_JUN
   catalyst: Active_MAPK9
138. Regulation_of_MAPK10_on_JUN_using_Phosphorylation (phosphorylation): NonActive_JUN => Active_JUN
   catalyst: Active_MAPK10
139. Regulation_of_MAP2K4_on_MAPK8_using_Phosphorylation (phosphorylation): NonActive_MAPK8 => Active_MAPK8
   catalyst: Active_MAP2K4
140. Regulation_of_MAP2K4_on_MAPK9_using_Phosphorylation (phosphorylation): NonActive_MAPK9 => Active_MAPK9
   catalyst: Active_MAP2K4
141. Regulation_of_MAP2K4_on_MAPK10_using_Phosphorylation (phosphorylation): NonActive_MAPK10 => Active_MAPK10
   catalyst: Active_MAP2K4
142. Regulation_of_MAP2K7_on_MAPK8_using_Phosphorylation (phosphorylation): NonActive_MAPK8 => Active_MAPK8
   catalyst: Active_MAP2K7
143. Regulation_of_MAP2K7_on_MAPK9_using_Phosphorylation (phosphorylation): NonActive_MAPK9 => Active_MAPK9
   catalyst: Active_MAP2K7
144. Regulation_of_MAP2K7_on_MAPK10_using_Phosphorylation (phosphorylation): NonActive_MAPK10 => Active_MAPK10
   catalyst: Active_MAP2K7
145. Regulation_of_ACVR1B_on_DAXX_using_Physical Interaction (conformational transition): NonActive_DAXX => Active_DAXX
   catalyst: Active_ACVR1B
146. Regulation_of_TGFBR1_on_DAXX_using_Physical Interaction (conformational transition): NonActive_DAXX => Active_DAXX
   catalyst: Active_TGFBR1
147. Regulation_of_TGFBR3_on_DAXX_using_Physical Interaction (conformational transition): NonActive_DAXX => Active_DAXX
   catalyst: Active_TGFBR3
148. Regulation_of_ACVR1_on_DAXX_using_Physical Interaction (conformational transition): NonActive_DAXX => Active_DAXX
   catalyst: Active_ACVR1
149. Regulation_of_ACVR1C_on_DAXX_using_Physical Interaction (conformational transition): NonActive_DAXX => Active_DAXX
   catalyst: Active_ACVR1C
150. Regulation_of_TGFBR2_on_DAXX_using_Physical Interaction (conformational transition): NonActive_DAXX => Active_DAXX
   catalyst: Active_TGFBR2
151. Regulation_of_IRAK2_on_TRAF6_using_Phosphorylation (phosphorylation): NonActive_TRAF6 => Active_TRAF6
   catalyst: Active_IRAK2
152. Regulation_of_IRAK1_on_TRAF6_using_Phosphorylation (phosphorylation): NonActive_TRAF6 => Active_TRAF6
   catalyst: Active_IRAK1
153. Regulation_of_IRAK3_on_TRAF6_using_Phosphorylation (phosphorylation): NonActive_TRAF6 => Active_TRAF6
   catalyst: Active_IRAK3
154. Regulation_of_IRAK4_on_TRAF6_using_Phosphorylation (phosphorylation): NonActive_TRAF6 => Active_TRAF6
   catalyst: Active_IRAK4
155. Regulation_of_IL1R1_on_IRAK2_using_Physical Interaction (conformational transition): NonActive_IRAK2 => Active_IRAK2
   catalyst: Active_IL1R1
156. Regulation_of_IL1R1_on_IRAK1_using_Physical Interaction (conformational transition): NonActive_IRAK1 => Active_IRAK1
   catalyst: Active_IL1R1
157. Regulation_of_IL1R1_on_IRAK3_using_Physical Interaction (conformational transition): NonActive_IRAK3 => Active_IRAK3
   catalyst: Active_IL1R1
158. Regulation_of_IL1R1_on_IRAK4_using_Physical Interaction (conformational transition): NonActive_IRAK4 => Active_IRAK4
   catalyst: Active_IL1R1
159. Regulation_of_PDGFD_on_PDGFR_using_Physical Interaction (conformational transition): NonActive_platelet-derived growth factor receptor => Active_platelet-derived growth factor receptor
   catalyst: Active_PDGFD
160. Regulation_of_PDGFB_on_PDGFR_using_Physical Interaction (conformational transition): NonActive_platelet-derived growth factor receptor => Active_platelet-derived growth factor receptor
   catalyst: Active_PDGFB
161. Regulation_of_PDGFA_on_PDGFR_using_Physical Interaction (conformational transition): NonActive_platelet-derived growth factor receptor => Active_platelet-derived growth factor receptor
   catalyst: Active_PDGFA
162. Regulation_of_PDGFC_on_PDGFR_using_Physical Interaction (conformational transition): NonActive_platelet-derived growth factor receptor => Active_platelet-derived growth factor receptor
   catalyst: Active_PDGFC
163. Regulation_of_MAPK11_on_ATF2_using_Phosphorylation (phosphorylation): NonActive_ATF2 => Active_ATF2
   catalyst: Active_MAPK11
164. Regulation_of_MAPK12_on_ATF2_using_Phosphorylation (phosphorylation): NonActive_ATF2 => Active_ATF2
   catalyst: Active_MAPK12
165. Regulation_of_MAPK13_on_ATF2_using_Phosphorylation (phosphorylation): NonActive_ATF2 => Active_ATF2
   catalyst: Active_MAPK13
166. Regulation_of_MAPK14_on_ATF2_using_Phosphorylation (phosphorylation): NonActive_ATF2 => Active_ATF2
   catalyst: Active_MAPK14
167. Regulation_of_MAPK11_on_EIF4EBP1_using_Phosphorylation (phosphorylation): NonActive_EIF4EBP1 => Active_EIF4EBP1
   catalyst: Active_MAPK11
168. Regulation_of_MAPK12_on_EIF4EBP1_using_Phosphorylation (phosphorylation): NonActive_EIF4EBP1 => Active_EIF4EBP1
   catalyst: Active_MAPK12
169. Regulation_of_MAPK13_on_EIF4EBP1_using_Phosphorylation (phosphorylation): NonActive_EIF4EBP1 => Active_EIF4EBP1
   catalyst: Active_MAPK13
170. Regulation_of_MAPK14_on_EIF4EBP1_using_Phosphorylation (phosphorylation): NonActive_EIF4EBP1 => Active_EIF4EBP1
   catalyst: Active_MAPK14
171. Regulation_of_MAPK11_on_DDIT3_using_Phosphorylation (phosphorylation): NonActive_DDIT3 => Active_DDIT3
   catalyst: Active_MAPK11
172. Regulation_of_MAPK12_on_DDIT3_using_Phosphorylation (phosphorylation): NonActive_DDIT3 => Active_DDIT3
   catalyst: Active_MAPK12
173. Regulation_of_MAPK13_on_DDIT3_using_Phosphorylation (phosphorylation): NonActive_DDIT3 => Active_DDIT3
   catalyst: Active_MAPK13
174. Regulation_of_MAPK14_on_DDIT3_using_Phosphorylation (phosphorylation): NonActive_DDIT3 => Active_DDIT3
   catalyst: Active_MAPK14
175. Regulation_of_MAPK1_on_TP53_using_Phosphorylation (phosphorylation): NonActive_TP53 => Active_TP53
   catalyst: Active_MAPK1
176. Regulation_of_MAPK3_on_TP53_using_Phosphorylation (phosphorylation): NonActive_TP53 => Active_TP53
   catalyst: Active_MAPK3
177. Regulation_of_MAPK4_on_TP53_using_Phosphorylation (phosphorylation): NonActive_TP53 => Active_TP53
   catalyst: Active_MAPK4
178. Regulation_of_MAPK6_on_TP53_using_Phosphorylation (phosphorylation): NonActive_TP53 => Active_TP53
   catalyst: Active_MAPK6
179. Regulation_of_MAPK7_on_TP53_using_Phosphorylation (phosphorylation): NonActive_TP53 => Active_TP53
   catalyst: Active_MAPK7
180. Regulation_of_MAPK11_on_ELK1_using_Phosphorylation (phosphorylation): NonActive_ELK1 => Active_ELK1
   catalyst: Active_MAPK11
181. Regulation_of_MAPK12_on_ELK1_using_Phosphorylation (phosphorylation): NonActive_ELK1 => Active_ELK1
   catalyst: Active_MAPK12
182. Regulation_of_MAPK13_on_ELK1_using_Phosphorylation (phosphorylation): NonActive_ELK1 => Active_ELK1
   catalyst: Active_MAPK13
183. Regulation_of_MAPK14_on_ELK1_using_Phosphorylation (phosphorylation): NonActive_ELK1 => Active_ELK1
   catalyst: Active_MAPK14
184. Regulation_of_MAP3K9_on_MAP2K7_using_Phosphorylation (phosphorylation): NonActive_MAP2K7 => Active_MAP2K7
   catalyst: Active_MAP3K9
185. Regulation_of_MAP3K9_on_MAP2K4_using_Phosphorylation (phosphorylation): NonActive_MAP2K4 => Active_MAP2K4
   catalyst: Active_MAP3K9
186. Regulation_of_MAP3K12_on_MAP2K7_using_Phosphorylation (phosphorylation): NonActive_MAP2K7 => Active_MAP2K7
   catalyst: Active_MAP3K12
187. Regulation_of_MAP3K12_on_MAP2K4_using_Phosphorylation (phosphorylation): NonActive_MAP2K4 => Active_MAP2K4
   catalyst: Active_MAP3K12
188. Regulation_of_MAP3K10_on_MAP2K7_using_Phosphorylation (phosphorylation): NonActive_MAP2K7 => Active_MAP2K7
   catalyst: Active_MAP3K10
189. Regulation_of_MAP3K10_on_MAP2K4_using_Phosphorylation (phosphorylation): NonActive_MAP2K4 => Active_MAP2K4
   catalyst: Active_MAP3K10
190. Regulation_of_MAP3K11_on_MAP2K7_using_Phosphorylation (phosphorylation): NonActive_MAP2K7 => Active_MAP2K7
   catalyst: Active_MAP3K11
191. Regulation_of_MAP3K11_on_MAP2K4_using_Phosphorylation (phosphorylation): NonActive_MAP2K4 => Active_MAP2K4
   catalyst: Active_MAP3K11
192. Regulation_of_MAP3K9_on_MAP2K3_using_Phosphorylation (phosphorylation): NonActive_MAP2K3 => Active_MAP2K3
   catalyst: Active_MAP3K9
193. Regulation_of_MAP3K9_on_MAP2K6_using_Phosphorylation (phosphorylation): NonActive_MAP2K6 => Active_MAP2K6
   catalyst: Active_MAP3K9
194. Regulation_of_MAP3K12_on_MAP2K3_using_Phosphorylation (phosphorylation): NonActive_MAP2K3 => Active_MAP2K3
   catalyst: Active_MAP3K12
195. Regulation_of_MAP3K12_on_MAP2K6_using_Phosphorylation (phosphorylation): NonActive_MAP2K6 => Active_MAP2K6
   catalyst: Active_MAP3K12
196. Regulation_of_MAP3K10_on_MAP2K3_using_Phosphorylation (phosphorylation): NonActive_MAP2K3 => Active_MAP2K3
   catalyst: Active_MAP3K10
197. Regulation_of_MAP3K10_on_MAP2K6_using_Phosphorylation (phosphorylation): NonActive_MAP2K6 => Active_MAP2K6
   catalyst: Active_MAP3K10
198. Regulation_of_MAP3K11_on_MAP2K3_using_Phosphorylation (phosphorylation): NonActive_MAP2K3 => Active_MAP2K3
   catalyst: Active_MAP3K11
199. Regulation_of_MAP3K11_on_MAP2K6_using_Phosphorylation (phosphorylation): NonActive_MAP2K6 => Active_MAP2K6
   catalyst: Active_MAP3K11
200. Regulation_of_FGF6_on_FGFR1_using_Physical Interaction (conformational transition): NonActive_FGFR1 => Active_FGFR1
   catalyst: Active_FGF6
201. Regulation_of_FGF6_on_FGFR4_using_Physical Interaction (conformational transition): NonActive_FGFR4 => Active_FGFR4
   catalyst: Active_FGF6
202. Regulation_of_FGF6_on_FGFR2_using_Physical Interaction (conformational transition): NonActive_FGFR2 => Active_FGFR2
   catalyst: Active_FGF6
203. Regulation_of_FGF6_on_FGFR3_using_Physical Interaction (conformational transition): NonActive_FGFR3 => Active_FGFR3
   catalyst: Active_FGF6
204. Regulation_of_FGF3_on_FGFR1_using_Physical Interaction (conformational transition): NonActive_FGFR1 => Active_FGFR1
   catalyst: Active_FGF3
205. Regulation_of_FGF3_on_FGFR4_using_Physical Interaction (conformational transition): NonActive_FGFR4 => Active_FGFR4
   catalyst: Active_FGF3
206. Regulation_of_FGF3_on_FGFR2_using_Physical Interaction (conformational transition): NonActive_FGFR2 => Active_FGFR2
   catalyst: Active_FGF3
207. Regulation_of_FGF3_on_FGFR3_using_Physical Interaction (conformational transition): NonActive_FGFR3 => Active_FGFR3
   catalyst: Active_FGF3
208. Regulation_of_FGF5_on_FGFR1_using_Physical Interaction (conformational transition): NonActive_FGFR1 => Active_FGFR1
   catalyst: Active_FGF5
209. Regulation_of_FGF5_on_FGFR4_using_Physical Interaction (conformational transition): NonActive_FGFR4 => Active_FGFR4
   catalyst: Active_FGF5
210. Regulation_of_FGF5_on_FGFR2_using_Physical Interaction (conformational transition): NonActive_FGFR2 => Active_FGFR2
   catalyst: Active_FGF5
211. Regulation_of_FGF5_on_FGFR3_using_Physical Interaction (conformational transition): NonActive_FGFR3 => Active_FGFR3
   catalyst: Active_FGF5
212. Regulation_of_FGF2_on_FGFR1_using_Physical Interaction (conformational transition): NonActive_FGFR1 => Active_FGFR1
   catalyst: Active_FGF2
213. Regulation_of_FGF2_on_FGFR4_using_Physical Interaction (conformational transition): NonActive_FGFR4 => Active_FGFR4
   catalyst: Active_FGF2
214. Regulation_of_FGF2_on_FGFR2_using_Physical Interaction (conformational transition): NonActive_FGFR2 => Active_FGFR2
   catalyst: Active_FGF2
215. Regulation_of_FGF2_on_FGFR3_using_Physical Interaction (conformational transition): NonActive_FGFR3 => Active_FGFR3
   catalyst: Active_FGF2
216. Regulation_of_FGF1_on_FGFR1_using_Physical Interaction (conformational transition): NonActive_FGFR1 => Active_FGFR1
   catalyst: Active_FGF1
217. Regulation_of_FGF1_on_FGFR4_using_Physical Interaction (conformational transition): NonActive_FGFR4 => Active_FGFR4
   catalyst: Active_FGF1
218. Regulation_of_FGF1_on_FGFR2_using_Physical Interaction (conformational transition): NonActive_FGFR2 => Active_FGFR2
   catalyst: Active_FGF1
219. Regulation_of_FGF1_on_FGFR3_using_Physical Interaction (conformational transition): NonActive_FGFR3 => Active_FGFR3
   catalyst: Active_FGF1
220. Regulation_of_FGF4_on_FGFR1_using_Physical Interaction (conformational transition): NonActive_FGFR1 => Active_FGFR1
   catalyst: Active_FGF4
221. Regulation_of_FGF4_on_FGFR4_using_Physical Interaction (conformational transition): NonActive_FGFR4 => Active_FGFR4
   catalyst: Active_FGF4
222. Regulation_of_FGF4_on_FGFR2_using_Physical Interaction (conformational transition): NonActive_FGFR2 => Active_FGFR2
   catalyst: Active_FGF4
223. Regulation_of_FGF4_on_FGFR3_using_Physical Interaction (conformational transition): NonActive_FGFR3 => Active_FGFR3
   catalyst: Active_FGF4
224. Regulation_of_FGF20_on_FGFR1_using_Physical Interaction (conformational transition): NonActive_FGFR1 => Active_FGFR1
   catalyst: Active_FGF20
225. Regulation_of_FGF20_on_FGFR4_using_Physical Interaction (conformational transition): NonActive_FGFR4 => Active_FGFR4
   catalyst: Active_FGF20
226. Regulation_of_FGF20_on_FGFR2_using_Physical Interaction (conformational transition): NonActive_FGFR2 => Active_FGFR2
   catalyst: Active_FGF20
227. Regulation_of_FGF20_on_FGFR3_using_Physical Interaction (conformational transition): NonActive_FGFR3 => Active_FGFR3
   catalyst: Active_FGF20
228. Regulation_of_FGF10_on_FGFR1_using_Physical Interaction (conformational transition): NonActive_FGFR1 => Active_FGFR1
   catalyst: Active_FGF10
229. Regulation_of_FGF10_on_FGFR4_using_Physical Interaction (conformational transition): NonActive_FGFR4 => Active_FGFR4
   catalyst: Active_FGF10
230. Regulation_of_FGF10_on_FGFR2_using_Physical Interaction (conformational transition): NonActive_FGFR2 => Active_FGFR2
   catalyst: Active_FGF10
231. Regulation_of_FGF10_on_FGFR3_using_Physical Interaction (conformational transition): NonActive_FGFR3 => Active_FGFR3
   catalyst: Active_FGF10
232. Regulation_of_ARAF_on_MAP2K1_using_Phosphorylation (phosphorylation): NonActive_MAP2K1 => Active_MAP2K1
   catalyst: Active_ARAF
233. Regulation_of_ARAF_on_MAP2K2_using_Phosphorylation (phosphorylation): NonActive_MAP2K2 => Active_MAP2K2
   catalyst: Active_ARAF
234. Regulation_of_BRAF_on_MAP2K1_using_Phosphorylation (phosphorylation): NonActive_MAP2K1 => Active_MAP2K1
   catalyst: Active_BRAF
235. Regulation_of_BRAF_on_MAP2K2_using_Phosphorylation (phosphorylation): NonActive_MAP2K2 => Active_MAP2K2
   catalyst: Active_BRAF
236. Regulation_of_RAF1_on_MAP2K1_using_Phosphorylation (phosphorylation): NonActive_MAP2K1 => Active_MAP2K1
   catalyst: Active_RAF1
237. Regulation_of_RAF1_on_MAP2K2_using_Phosphorylation (phosphorylation): NonActive_MAP2K2 => Active_MAP2K2
   catalyst: Active_RAF1
238. Regulation_of_AKT1_on_ARAF_using_Phosphorylation (phosphorylation): NonActive_ARAF => Active_ARAF
   inhibitor: Active_AKT1
239. Regulation_of_AKT1_on_BRAF_using_Phosphorylation (phosphorylation): NonActive_BRAF => Active_BRAF
   inhibitor: Active_AKT1
240. Regulation_of_AKT1_on_RAF1_using_Phosphorylation (phosphorylation): NonActive_RAF1 => Active_RAF1
   inhibitor: Active_AKT1
241. Regulation_of_AKT2_on_ARAF_using_Phosphorylation (phosphorylation): NonActive_ARAF => Active_ARAF
   inhibitor: Active_AKT2
242. Regulation_of_AKT2_on_BRAF_using_Phosphorylation (phosphorylation): NonActive_BRAF => Active_BRAF
   inhibitor: Active_AKT2
243. Regulation_of_AKT2_on_RAF1_using_Phosphorylation (phosphorylation): NonActive_RAF1 => Active_RAF1
   inhibitor: Active_AKT2
244. Regulation_of_AKT3_on_ARAF_using_Phosphorylation (phosphorylation): NonActive_ARAF => Active_ARAF
   inhibitor: Active_AKT3
245. Regulation_of_AKT3_on_BRAF_using_Phosphorylation (phosphorylation): NonActive_BRAF => Active_BRAF
   inhibitor: Active_AKT3
246. Regulation_of_AKT3_on_RAF1_using_Phosphorylation (phosphorylation): NonActive_RAF1 => Active_RAF1
   inhibitor: Active_AKT3
247. Regulation_of_PAK7_on_MAP2K3_using_Phosphorylation (phosphorylation): NonActive_MAP2K3 => Active_MAP2K3
   catalyst: Active_PAK7
248. Regulation_of_PAK7_on_MAP2K6_using_Phosphorylation (phosphorylation): NonActive_MAP2K6 => Active_MAP2K6
   catalyst: Active_PAK7
249. Regulation_of_PAK4_on_MAP2K3_using_Phosphorylation (phosphorylation): NonActive_MAP2K3 => Active_MAP2K3
   catalyst: Active_PAK4
250. Regulation_of_PAK4_on_MAP2K6_using_Phosphorylation (phosphorylation): NonActive_MAP2K6 => Active_MAP2K6
   catalyst: Active_PAK4
251. Regulation_of_PAK1_on_MAP2K3_using_Phosphorylation (phosphorylation): NonActive_MAP2K3 => Active_MAP2K3
   catalyst: Active_PAK1
252. Regulation_of_PAK1_on_MAP2K6_using_Phosphorylation (phosphorylation): NonActive_MAP2K6 => Active_MAP2K6
   catalyst: Active_PAK1
253. Regulation_of_PAK2_on_MAP2K3_using_Phosphorylation (phosphorylation): NonActive_MAP2K3 => Active_MAP2K3
   catalyst: Active_PAK2
254. Regulation_of_PAK2_on_MAP2K6_using_Phosphorylation (phosphorylation): NonActive_MAP2K6 => Active_MAP2K6
   catalyst: Active_PAK2
255. Regulation_of_PAK6_on_MAP2K3_using_Phosphorylation (phosphorylation): NonActive_MAP2K3 => Active_MAP2K3
   catalyst: Active_PAK6
256. Regulation_of_PAK6_on_MAP2K6_using_Phosphorylation (phosphorylation): NonActive_MAP2K6 => Active_MAP2K6
   catalyst: Active_PAK6
257. Regulation_of_PAK3_on_MAP2K3_using_Phosphorylation (phosphorylation): NonActive_MAP2K3 => Active_MAP2K3
   catalyst: Active_PAK3
258. Regulation_of_PAK3_on_MAP2K6_using_Phosphorylation (phosphorylation): NonActive_MAP2K6 => Active_MAP2K6
   catalyst: Active_PAK3
259. Regulation_of_RHOA_on_PAK7_using_Physical Interaction (conformational transition): NonActive_PAK7 => Active_PAK7
   catalyst: Active_RHOA